Cycloeucalenone
KEGG compound C22121

[Properties]
* Formula: C30H48O
* Exact mass: 424.3705
* Mol weight: 424.70

[Reactions]
* 3beta-Hydroxy-4beta,14alpha-dimethyl-9beta,19-cyclo-5alpha-ergost-24(24(1))-en-4alpha-carboxylate + NAD+ <=> Cycloeucalenone + NADH + CO2 + H+ (R12371, EC 1.1.1.418)
* Cycloeucalenone + NADPH + H+ <=> Cycloeucalenol + NADP+ (R12399, EC 1.1.1.270)

[Pathways]
* Steroid biosynthesis (map00100)
* Metabolic pathways (map01100)
* Biosynthesis of secondary metabolites (map01110)

[Modules]
* Phytosterol biosynthesis, squalene 2,3-epoxide => campesterol/sitosterol (M00917)

[Classification]
* Lipids > ST  Sterol lipids > ST01 Sterols > ST0110 Cycloartanols and derivatives

[Cross-references]
* PubChem: 405226313
